Mouse Trim55 in lung infection
GO-CAM causal activity model. Organism: Mus musculus.
Gene products: Trim55

Steps, upstream to downstream:
1. activity of Trim55 [mutant phenotype: PMID 26452100]
   is causally upstream of or within, positive effect (+) step 2 (diapedesis) [mutant phenotype: PMID 26452100]
2. diapedesis
   part of: inflammatory response (part of defense response to virus (occurs in lung; input Severe acute respiratory syndrome-related coronavirus)) [PMID 26452100]